Target: MIEF1
Organism: Homo sapiens
Identifier: L0R8F8
Protein name: Mitochondrial ribosome and complex I assembly factor AltMIEF1

Regulation collected from pathway and interaction resources:
- MYC (Myc proto-oncogene protein) activates MIEF1 [SPIKE; PMID 17093053]
- Signalling regulators without a cited paper, each activates MIEF1: MARK3 [Wang]
- AR (Androgen receptor) regulates transcription of MIEF1 [HTRIdb; PMID 20610535]
- E2F4 (Transcription factor E2F4) regulates transcription of MIEF1 [HTRIdb; PMID 17531812]
- Binding partners, no direction known: DNM1L [HINT, IntAct; PMID 21701560, 29464060, 30629163]; MAGEA1 [HPRD, HuRI, IntAct, SPIKE; PMID 16189514, 25416956, 32296183, 17145710]; MIEF1 [HINT, Lit-BM-17; PMID 21701560, 24515348]; MIEF1 [HINT, Lit-BM-17; PMID 21701560, 24515348]; YWHAG [DOMINO, HINT, HPRD, SPIKE; PMID 15324660, 36931259]

Intercellular roles and location: intracellular, transmembrane